SynGO synapse annotation of Gap43
Organism: Rattus norvegicus
Type: Gene Ontology causal activity model
Rationale: Fig. 1 Inhibition of PKC activity induced GAP43 interaction with gephyrin in developing cortical neurons. Literal "We found that GAP43-gephyrin interaction was markedly increased up to 4.8-fold in cultured neurons treated with the PKC inhibitor Ro318220 for 24 h" Fig 3 GAP43-S41 mutants differentially interacted with gephyrin and affected gephyrin aggregation in cortical neurons. Literal "Together, these results suggest that dephosphorylated GAP43 at S41 strongly interacts with gephyrin and triggers gephyrin aggresome formation, leading to the protection of physiological gephyrin clusters. In contrast, an increase of phosphorylated GAP43-S41 may lead to the negative regulation of gephyrin clustering in developing neurons." Fig 5 Gephyrin knockdown and GAP43S41D overexpression reduced surface GABAAR expression. Literal "Thus, these data suggested that the surface expression of GABAARs in developing cortical neurons is gephyrin dependent and can be negatively regulated by the phosphorylated GAP43- S41, which inhibited gephyrin clustering.. Experimental description: Experiments were done in rats primary cortical neurons Literal " Pregnant female Sprague-Dawley (SD) rats, obtained from Bio-LASCO Taiwan Co., were used to harvest embryonic rats for the primary culture of cortical neurons." 9/11/2017 Pim - Overexpressed GAP43 protein is of rat species: "Site-directed mutagenesis of rat GAP43"

Annotated activities:
1. activity of Gap43 [PMID 25755278]
   part of: regulation of postsynaptic specialization assembly (occurs in GABA-ergic synapse (part of cerebral cortex)) [PMID 25755278]

Gene products: Gap43